One subsystem of OptFlux repository model iCY1106, a genome-scale metabolic model of an organism that the file does not name: 1 reaction and 1 gene.

- adenosine 5'-triphosphate + pyridoxamine => H+ + adenosine 5'-diphosphate + pyridoxamine 5'-phosphate in the cytoplasm. pyridoxine kinase (EC 2.7.1.35), encoded by MA-189-123.

Subsystem: Metabolism of Cofactors and Vitamins:Vitamin B7 metabolism